Glyphosate
Rattus, Comparative Toxicogenomics Database, MeSH D000097797

Glyphosate results in decreased expression of mRNA:
- AIF1, CASP8, CAT, CHAT, CPNE1, EFNA5, EOMES, FOS, GLI1, GRIA3, GRIN2D, IL18, IL1B, NES, NTRK2, POSTN, PVALB, RELN, SHH, SOD2, SOX2, TCF7L2, TNF (PMID 36332718)

Glyphosate results in increased expression of mRNA:
- DPYSL3, EGFR, GAL, GDNF, GFAP, GHSR, GRIA1, KL, NMB, ROR2 (PMID 36332718)

Glyphosate results in increased expression of protein:
- ARC, CASP9, COX2 (PMID 36332718)

Glyphosate results in decreased expression of protein:
- TUBB3 (PMID 36332718)

Effects on cell and tissue processes:
- Glyphosate results in increased negative regulation of neural precursor cell proliferation, in Brain (PMID 36332718)
- Glyphosate results in increased positive regulation of neuron apoptotic process, in Brain (PMID 36332718)
